Pathway figure: Networks for (A) Biological network (B) Network MDL approach (C) PMDL approach The performance on the algorithms is performed on a biological data set
Paper: A novel gene network inference algorithm using predictive minimum description length approach. Vijender Chaitankar, et al. BMC Syst Biol. 2010;4(Suppl 1):S7-S7. PMC2880413, Figure 2
Candidate Homo sapiens genes, from OCR of the figure and alias matching: CDC27, CDC20, CHD1, SMC3

Caption: Networks for (A) Biological network (B) Network MDL approach (C) PMDL approach The performance on the algorithms is performed on a biological data set. The biological network is derived from the yeast cell cycle pathway in KEGG database.
